A human gene variant entry

## Variations
- mutations; OmimVar: 147557

## Networks
- Cytoskeleton in muscle cells (nt06539)
- Integrin signaling (nt06548)

## Diseases
- Epidermolysis bullosa, junctional (H00586)

The variant described above: ITGB4 mutation
KEGG variant 3691v1, Homo sapiens
Type: Loss of function
Gene: ITGB4  integrin beta-4 isoform 1 precursor

## References
- Jonkman MF et al. Deletion of a cytoplasmic domain of integrin beta4 causes epidermolysis bullosa simplex. J Invest Dermatol 119:1275-81 (2002) PMID:12485428
- Bardhan A et al. Epidermolysis bullosa. Nat Rev Dis Primers 6:78 (2020) PMID:32973163
